Organism: Homo sapiens
Source: OmniPath curated transcription factor targets

Targets, with the resources that list them (3):
- DRD1 (dopamine receptor D1): PAZAR; PMID 10764806
- SOX3 (SRY-box transcription factor 3): CollecTRI, DoRothEA, ExTRI, NTNU.Curated, TRRUST; PMID 22293114
- SERPINE1 (serpin family E member 1): CollecTRI, DoRothEA, TRRUST; PMID 19524896

Transcription factor: TGIF1 (TGFB induced factor homeobox 1)
